Organism: Homo sapiens

Regulation collected from pathway and interaction resources:
CHAMP1 (Chromosome alignment-maintaining phosphoprotein 1) activates [this gene product] [HINT, IntAct, Lit-BM-17, SIGNOR; PMID 21063390, 26496610, 28887307, 29656893, 29789392, 20850016]
PRCC (Proline-rich protein PRCC) activates [this gene product] [HPRD, Lit-BM-17, SIGNOR; PMID 11717438, 15218244]
Signalling regulators without a cited paper, each activates [this gene product]: BUB1 [Wang]; DCLRE1A+ERCC1+ERCC4 [KEGG-MEDICUS]; MAD1L1 [KEGG, Wang]
E2F4 (Transcription factor E2F4) regulates transcription of [this gene product] [ARACNe-GTEx, HOCOMOCO, PAZAR, DoRothEA confidence B; PMID 21247883]
Binding partners, no direction known: ADAM15 [HINT, SPIKE; PMID 10527948, 10531379, 17145710]; ADAM9 [HINT, HPRD, IntAct, Lit-BM-17, SPIKE; PMID 10527948, 10531379, 20088965, 17145710]; ELK1 [HINT, Lit-BM-17; PMID 17296730, 20088965]; MAD2L1 [HINT, HPRD, MPPI, Wang; PMID 10660610, 29656893, 30111544]; [this gene product] [HINT, HPRD, Lit-BM-17; PMID 11485998, 12951035, 20164194, 23143872, 30111544, 32332881, 33597306]; PRRC2A [HPRD, SPIKE; PMID 14667819, 16713569]; REV1 [BioGRID, HINT, HPRD, Lit-BM-17, SPIKE; PMID 12529368, 23287467, 11485998, 15380106, 21690293, 22303021, 22828282, 22859295, 22859296, 23143872, 30111544, 33314657, 15189446, 20164194, 21926160]; REV3L [BioGRID, HINT, HPRD, IntAct, Lit-BM-17, MPPI, SPIKE; PMID 20054135, 10660610, 11485998, 20088965, 20164194, 22303021, 22828282, 22859296, 23143872, 30111544, 33314657, 21926160]; SHLD3 [HINT, IntAct; PMID 29656893, 31796627, 32332881, 33597306, 34174285]

Intercellular roles and location: intracellular

Target: MAD2L2
Identifier: Q9UI95
Protein name: Mitotic spindle assembly checkpoint protein MAD2B